COL9A1 (Homo sapiens): relations recorded in Comparative Toxicogenomics Database
Pathway Commons computed the links between genes from records about chemicals. Many just mean that two genes share a chemical or a treatment in the cited papers.

COL9A1 has its expression controlled by NOG [PMID 27188386].
COL9A1 is affected by CGP 52608 [PMID 28238834]; N-Nitrosopyrrolidine [PMID 32234424]; S-(1,2-dichlorovinyl)-L-cysteine [PMID 35811015]; acrylamide [PMID 32763439]; aflatoxin B1 [PMID 30157460]; all-trans-retinoic acid [PMID 21934132]; benzo[a]pyrene [PMID 27901495]; carbamazepine [PMID 25979313]; carmustine [PMID 15980968]; cytarabine [PMID 21198554]; dorsomorphin [PMID 27188386]; doxorubicin [PMID 30031762]; entinostat [PMID 26272509, 27188386]; lipopolysaccharide [PMID 35811015]; paracetamol [PMID 26690555]; phenylmercury acetate [PMID 26272509, 27188386]; sunitinib [PMID 31533062]; triclosan [PMID 30510588]; valproic acid [PMID 15901671, 23179753, 25979313, 26272509, 27188386].
COL9A1 is in a complex with RORA.